(Gal)1 (GalNAc)1 (Neu5Ac)1
KEGG glycan G03191

[Properties]
Mass: 674.6
Composition: (Gal)1 (GalNAc)1 (Neu5Ac)1
